Yipf5 (MGI:MGI:1914430)
Organism: Mus musculus
Type: Gene Ontology causal activity model

Annotated activities:
- Yipf5 acts causally upstream of or within Golgi organization [direct assay: PMID 25208654]
- Yipf5 acts causally upstream of or within regulation of ER to Golgi vesicle-mediated transport [mutant phenotype: PMID 11489904]
- Yipf5 has no recorded molecular function [no data found: GO_REF:0000015]
Other statements:
- Yipf5 (located in COPII-coated ER to Golgi transport vesicle) [direct assay: PMID 11489904]
- Yipf5 (located in endoplasmic reticulum exit site) [direct assay: PMID 11489904]
- Yipf5 (located in nuclear outer membrane-endoplasmic reticulum membrane network) [direct assay: PMID 15254263]